Extracellular exchange in Plasmodium knowlesi strain H
Subsystem of iAM_Pk459, a genome-scale metabolic model of Plasmodium knowlesi strain H. It holds 92 reactions.
The model file names no subsystems; reactions are grouped by the subsystem or pathway that their identifiers have in BiGG, VMH, KEGG or MetaCyc, so a group may be only a fragment of its pathway.

Boundary reactions, extracellular space, both ways: Phosphate; L-pipecolic acid; piperidine-2-carboxylic acid; 4-Pyridoxate; 4-Hydroxy-benzyl alcohol; Putrescine; Spermidine; Ornithine; Chsterol c; N-Acetyl-D-glucosamine; 4-Aminobenzoate; 4-Amino-5-hydroxymethyl-2-methylpyrimidine; 5-Formyltetrahydrofolate; Hemoglobin; Acetate; Adenine; Adenosine; ADP; L-Alanine; AMP; Arachidonic acid; L-Arginine; L-Asparagine; L-Aspartate; ATP; Calcium; Choline; Chloride; CO2; Co2+; Cytosine; Cu+; Copper; L-Cysteine; Dihydroxyacetone; Dihydropteroate; Fe2+; Folate; Formate; D-Fructose; D-Glucose; L-Glutamine; L-Glutamate; Glycine; Glycerol; Guanosine; Oxidized glutathione; Reduced glutathione; Guanine; H+; H2O; Bicarbonate; Hexadecanoate (n-C16:0); L-Histidine; Hypoxanthine; L-Isoleucine; Inosine; Potassium; D-Lactate; L-Lactate; L-Leucine; Lipoate; Linoleic acid (all cis C18:2) n-6; L-Lysine; D-Mannose; L-Methionine; Magnesium; Methylglyoxal; Sodium; Nicotinate; Nicotinamide; Ammonium; Nickel; O2; Octadecanoate (n-C18:0); Octadecenoate (n-C18:1); L-Phenylalanine; Lignoceric acid or tetracosanoicacid C24:0; (R)-Pantothenate; L-Proline; Pyruvate; Riboflavin; L-Serine; Thiamin; L-Threonine; Thymine; Thymidine; L-Tryptophan; Tetradecanoate (n-C14:0); L-Tyrosine; Uracil; Uridine; L-Valine.